# dTDP-L-megosamine
KEGG compound C11919

## Properties
* Formula: C18H31N3O13P2
* Exact mass: 559.1332
* Mol weight: 559.40

## Reactions
* Erythromycin C + dTDP-L-megosamine <=> Megalomicin A + dTDP (R06506)
* dTDP-3-N,N-dimethylamino-4-oxo-2,3,6-trideoxy-L-allose <=> dTDP-L-megosamine (R11047)

## Pathways
* Polyketide sugar unit biosynthesis (map00523)
* Metabolic pathways (map01100)
* Biosynthesis of secondary metabolites (map01110)
* Biosynthesis of nucleotide sugars (map01250)

## Modules
* dTDP-L-megosamine biosynthesis (M00800)

## Classification
* Nucleotide sugars [br08020.html] > Monosaccharides vs nucleotides

## Cross-references
* PubChem: 14080
* NIKKAJI: J2.777.778C
